Organism: Cronobacter sakazakii (strain ATCC BAA-894) (Enterobacter sakazakii)

Member: Thymidylate synthase, gene thyA (ESA_00482), UniProt A7MR31, EC 2.1.1.45
  dUMP + (6R)-5,10-methylene-5,6,7,8-tetrahydrofolate = 7,8-dihydrofolate + dTMP [RHEA:12104]
  Location: Cytoplasm
  Evidence for the pathway: by sequence model

Pathway: dTTP biosynthesis (pyrimidine metabolism) in Cronobacter sakazakii (strain ATCC BAA-894) (Enterobacter sakazakii).
